Function-Based Discovery of Significant Transcriptional Temporal Patterns in Insulin Stimulated Muscle Cells
Function-Based Discovery of Significant Transcriptional Temporal Patterns in Insulin Stimulated Muscle Cells. Barbara Di Camillo, et al. PLoS One. 2012;7(3):e32391. PMC3291562, Figure 4

62 genes (in red) belonging to the insulin signaling pathway (GenMapp), selected as differentially expressed and associated with significant temporal expression patterns.

Text mining of the figure suggests these Homo sapiens genes: SLC2A4, SLC2A1, INSR, INS, HRAS, RAF1, GRB2, PIK3CA, PIK3R1, PIK3R2, PIK3R3, IRS1, SHC1, GRB10, PIK3CB, PIK3CD, GRB14, IRS2, SHC2, RRAD, RAC1, SHC3, PIK3CG, PIK3R4, SOS1, PIK3C2A, IRS4, SOS2, RAC2, PIK3C2G, GAB1, PIK3C3, MAPK1, MAP3K1, MAP3K2, MAPK3, PDPK1, TSC1, MAPK4, MAP3K3, SGK2, TSC2, MAPK6, MAP3K4, MAPK7, MAP3K5, GSK3A, GSK3B, MAPK8, MAP3K6, MAP3K7, MAP3K8, MAPK9, RHEB, MAPK10, MAPK11, MAP3K9, MAP3K10, MAP3K11, MAPK12, MAPK13, MAPK14, MAP3K12, MAP3K13, FLOT1, SORBS1, CAP1, CBL, CBLB, MAP2K1, MAP2K2, MAP3K14, MAP2K3, MAP4K1, STXBP1, EIF4EBP1, RPS6KB1, MAP2K4, MAP4K2, STXBP2, CBLC, FOXO1B, RPS6KB2, EIF4E, MAP2K5, MAP4K3, STXBP3, CRK, ELK1, MAP2K6, MAP4K4, RHOQ, SRF, MAP2K7, MAP4K5, VAMP2, EGR1, MINK1, FOS, SNAP23, KIF3A, KIF5B, MYO1C, JUN, PTPRF, PRKCA, SNAP25, PTPN1, ARF1, ARF6, PRKCD, ENPP1, PRKCH, PTEN, PRKCI, TBC1D4, INPPL1, PFKM, PTPN11, PRKCQ, RHOJ, PFKL, RAB4A, INPP4A, PRKCZ, LIPE, GYS1, EHD1, EHD2, TRIB3, SOCS1, PRKAA1, GYS2, SOCS3, PRKAA2, PPP1R3A, IKBKB, XBP1
